# ATP5F1A
Type: protein
Organism: Homo sapiens
Identifier: P25705
Protein name: ATP synthase F(1) complex subunit alpha, mitochondrial

Curated causal relations that act on it:
1. MTFP1 (Mitochondrial fission process protein 1) stabilizes ATP5F1A by binding.
  Evidence (PMID 41663153; Homo sapiens, PANC-1 cell): We revealed MTFP1, a protein that plays an important role in cell viability and mitochondrial dynamics, as a driver of PDAC liver colonisation. Mechanistically, MTFP1 is recognised as a novel ATP synthase modulator through its interaction with numerous ATP synthase subunits, thereby enhancing oxidative phosphorylation (OXPHOS). Strikingly, MTFP1 OE had no significant impact on the stability of ATP5A1, ATP5B and ATP5O in total lysates (online supplemental figure S4J,K); however, it dramatically slowed the degradation of these subunits in the mitochondria (figure 4H–J, online supplemental figure S4L), suggesting that MTFP1 acted as an ATP synthase modulator.